# THAP domain-containing protein 10
KEGG ortholog K23210
Symbol: THAP10

[Functional classification]
- KEGG Orthology (KO) > Brite Hierarchies > Protein families: genetic information processing > Transcription factors
- KEGG Orthology (KO) > Brite Hierarchies > Protein families: genetic information processing > Chromosome and associated proteins
- Transcription factors > Eukaryotic type > Zinc finger > Cys2CysHis zinc factors
- Chromosome and associated proteins > Eukaryotic type > Gene silencing > Transposable elements

[Genes in model organisms]
- Homo sapiens (human): THAP10

[References]
- De Souza Santos E et al. Silencing of LRRC49 and THAP10 genes by bidirectional promoter hypermethylation is a frequent event in breast cancer. Int J Oncol 33:25-31 (2008) doi:10.3892/ijo.33.1.25
